EC 3.1.2.7: glutathione thiolesterase (BRENDA)
Reaction: S-acylglutathione + H2O = glutathione + a carboxylate
Class: glutathione thiolesterase
BRENDA pathways: methylglyoxal degradation
KEGG pathways: Pyruvate metabolism
MetaCyc pathways: methylglyoxal degradation I; methylglyoxal degradation VIII

Uotila, L. Glutathione thiol esterases of human red blood cells. Fractionation by gel electrophoresis and isoelectric focusing (1979), Biochim. Biophys. Acta, 580, 277-288.
Organisms: Homo sapiens
Specific activity: 0.15 µmol/min/mg
Source tissue: erythrocyte

Kielley, W.W.; Bradley, L.B. Glutathione thiolesterase (1954), J. Biol. Chem., 206, 327-333.
Organisms: Mus musculus
Substrates and products: S-acetylglutathione + H2O -> glutathione + acetate
Inhibitors (-): p-chloromercuribenzoate
Specific activity: 0.369 µmol/min/mg
Source tissue: liver
pH optimum: 7-7.5
pH range: 6.5-8

Murata, K.; Sato, N.; Rhee, H.; Watanabe, K.; Kimura, A. Purification and characterization of glutathione thiol esterase from Saccharomyces cerevisiae (1987), Agric. Biol. Chem., 51, 1901-1907.
Organisms: Saccharomyces cerevisiae
Substrates and products: S-acetylglutathione + H2O -> glutathione + acetate; S-lactoylglutathione + H2O -> glutathione + lactate
Inhibitors (-): 2-mercaptoethanol; 8-hydroxyquinoline; Co2+; Cu2+; iodoacetamide; N-ethylmaleimide; Zn2+
Subunits: monomer (1 * 28000, enzyme P3, 1 * 32000, enzyme P2, 1 * 56000, enzyme P1, SDS-PAGE)
Molecular weight: 28000 Da (enzyme P3, gel filtration); 32000 Da (enzyme P2, gel filtration); 56000 Da (enzyme P1, gel filtration)
pH optimum: 7.5

Winberry, L.K.; Mudd, J.B. S-Acyl glutathione thioesterase of plant tissue (1974), Plant Physiol., 53, 216-219.
Organisms: Spinacia oleracea
Substrates and products: no substrate: acetyl-CoA, acetylthiocholine; S-acetylglutathione + H2O -> glutathione + acetate; S-butyrylglutathione + H2O -> glutathione + butanoate; S-propionylglutathione + H2O -> glutathione + propionate
KM: 0.015 mM for S-butyrylglutathione (pH 7.2); 0.08 mM for S-propionylglutathione (pH 7.2); 0.2 mM for S-acetylglutathione (pH 7.2)
Specific activity: 9.1 µmol/min/mg (pH 7.2)
Source tissue: leaf
pH optimum: 7.2
Temperature optimum: activity raises with temperature up to 60°C
Thermal stability: 60 °C (stable for at least 30 min); 100 °C (5 min, complete inactivation)